Pentose phosphate pathway;Carbon fixation in Streptomyces coelicolor A3(2)
Subsystem of Sco-GEM, a genome-scale metabolic model of Streptomyces coelicolor A3(2). It holds 1 reaction and 3 genes.
The model file names no subsystems; reactions are grouped by the subsystem or pathway that their identifiers have in BiGG, VMH, KEGG or MetaCyc, so a group may be only a fragment of its pathway.

reaction | equation | compartment | EC | gene rule | PMID
TKT2h: beta-D-Fructose 6-phosphate:D-glyceraldehyde-3-phosphate glycolaldehyde transferase | beta-D-Fructose 6-phosphate + Glyceraldehyde 3-phosphate ⇌ D-Erythrose 4-phosphate + D-Xylulose 5-phosphate | cytoplasm | 2.2.1.1 | SCO1935 or tktA2 or tktB | -

Genes: SCO1935, tktA2, tktB